Organism: Geotalea uraniireducens (strain Rf4) (Geobacter uraniireducens)

Sub-pathway: L-tryptophan from chorismate
Step 2 of 5: Anthranilate phosphoribosyltransferase, gene trpD (Gura_1733), UniProt A5GES2, EC 2.4.2.18
  N-(5-phospho-beta-D-ribosyl)anthranilate + diphosphate = 5-phospho-alpha-D-ribose 1-diphosphate + anthranilate [RHEA:11768]
  Cofactors: Mg(2+)
  Evidence for the pathway: by sequence model
Step 3 of 5: N-(5'-phosphoribosyl)anthranilate isomerase, gene trpF (Gura_1736), UniProt A5GES5, EC 5.3.1.24
  N-(5-phospho-beta-D-ribosyl)anthranilate = 1-(2-carboxyphenylamino)-1-deoxy-D-ribulose 5-phosphate [RHEA:21540]
  Evidence for the pathway: by sequence model
Step 5 of 5: Tryptophan synthase alpha chain, gene trpA (Gura_3280), UniProt A5G6M1, EC 4.2.1.20
  (1S,2R)-1-C-(indol-3-yl)glycerol 3-phosphate + L-serine = D-glyceraldehyde 3-phosphate + L-tryptophan + H2O [RHEA:10532]
  Function: The alpha subunit is responsible for the aldol cleavage of indoleglycerol phosphate to indole and glyceraldehyde 3-phosphate.
  Evidence for the pathway: by sequence model

Pathway: L-tryptophan biosynthesis (amino-acid biosynthesis) in Geotalea uraniireducens (strain Rf4) (Geobacter uraniireducens).
